Regulog: AraR - Thermotogales
Species: Thermotogales
Database: RegPrecise 3
Biological process: Arabinose utilization
Effector: Arabinose
Regulator family: GntR/Others
Regulator type: Transcription factor
Regulation mode: repressor
Genomes: Thermotoga sp. RQ2 (21 genes); Thermotoga maritima MSB8 (9 genes); Thermotoga neapolitana DSM 4359 (3 genes); Thermotoga petrophila RKU-1 (22 genes); Thermotoga lettingae TMO (10 genes); Thermotoga naphthophila RKU-10 (10 genes)
Most common sites: ATAACGGTACGTACCGATGG, ATAAAAGTACGTACCTTTAT, CCATCGGTACGTACCGTTAT, ATAAAGGTACGTACTTTTAT, AGATAGGTACGTACCAATTT, ATATATGTACGTACAAAATG

Regulated gene orthologs, most conserved first:
- araA (L-arabinose isomerase (EC 5.3.1.4)): 5 of 6 genomes (TRQ2_0672, TM0276, CTN_0409, Tpet_0648, Tnap_0906)
- abfA (Alpha-N-arabinofuranosidase (EC 3.2.1.55)): 5 of 6 genomes (TRQ2_0656, TM0281, Tpet_0631, Tlet_1148, Tnap_0911)
- araD (L-ribulose-5-phosphate 4-epimerase (EC 5.1.3.4)): 5 of 6 genomes (TRQ2_0654, TM0283, Tpet_0629, Tlet_1139, Tnap_0915)
- araB (Ribulokinase (EC 2.7.1.16)): 5 of 6 genomes (TRQ2_0653, TM0284, Tpet_0628, Tlet_1150, Tnap_0916)
- araE (Predicted arabinosides or arabinose ABC transport system, substrate-binding protein): 4 of 6 genomes (TRQ2_0671, CTN_0408, Tpet_0647, Tnap_0907)
- araF (Predicted arabinosides or arabinose ABC transport system, permease protein 1): 4 of 6 genomes (TRQ2_0670, TM0278, CTN_0406, Tpet_0645)
- glsA (Putative glycosyl hydrolase of unknown function (DUF1680)): 4 of 6 genomes (TRQ2_0668, TM0280, Tpet_0643, Tnap_0910)
- araM (L-arabinose-specific 1-epimerase (mutarotase)): 4 of 6 genomes (TRQ2_0655, TM0282, Tpet_0630, Tnap_0912)
- araW (Predicted glycerol-1-phosphate dehydrogenase, arabinose operon): 4 of 6 genomes (TRQ2_0652, TM0285, Tpet_0627, Tnap_0917)
- araG (Predicted arabinosides or arabinose ABC transport system, permease protein 2): 3 of 6 genomes (TRQ2_0669, TM0279, Tpet_0644)
- araN-II (Predicted arabinose ABC transporter, substrate binding protein): 3 of 6 genomes (TRQ2_0661, Tpet_0636, Tlet_1143)
- araP-II (Alpha-arabinosides ABC transport system, permease protein 1): 3 of 6 genomes (TRQ2_0660, Tpet_0635, Tlet_1144)
- araQ-II (Alpha-arabinosides ABC transport system, permease protein 2): 3 of 6 genomes (TRQ2_0659, Tpet_0634, Tlet_1145)
- abf3 (Alpha-N-arabinofuranosidase II (EC 3.2.1.55)): 3 of 6 genomes (TRQ2_0658, Tpet_0633, Tlet_1147)
- abf6 (Predicted Aapha-N-arabinofuranosidase (EC 3.2.1.55)): 2 of 6 genomes (TRQ2_0662, Tpet_0637)
- lamG1 (Laminin G domain-containing protein): 2 of 6 genomes (TRQ2_0663, Tpet_0638)
- conA1 (Con A-like domain-containing protein): 2 of 6 genomes (TRQ2_0665, Tpet_0640)
- conA2 (Con A-like domain-containing protein): 2 of 6 genomes (TRQ2_0666, Tpet_0641)
- lamG2 (Laminin G domain-containing protein): 2 of 6 genomes (TRQ2_0667, Tpet_0642)
- xylX (Secreted glycosyl hydrolase, similar to xylosidase): 2 of 6 genomes (TRQ2_0657, Tpet_0632)
- xynB (Endo-1,4-beta-xylanase): 1 of 6 genomes (Tlet_1146)
- araA-II (Predicted L-arabinose isomerase (EC 5.3.1.4)): 1 of 6 genomes (Tlet_1149)
- araR (Transcriptional repressor of arabinoside utilization operon, GntR family): 1 of 6 genomes (Tlet_1138)
- Tnap_0913 (predicted arabinose ABC transporter, sugar-binding protein): 1 of 6 genomes (Tnap_0913)
- Tnap_0914 (predicted arabinose ABC transporter, permease component): 1 of 6 genomes (Tnap_0914)
